SPAAR
Type: protein
Organism: Homo sapiens
Identifier: A0A1B0GVQ0
Protein name: Small regulatory polypeptide of amino acid response

Curated causal relations that act on it:
CDK5 (Cyclin-dependent kinase 5) destabilizes SPAAR by phosphorylation.
  Evidence (PMID 28502042; Homo sapiens): Cdk5 also phosphorylates PSD-95-interacting protein Spine Associated RapGAP (SPAR), resulting in its degradation ([98], Table 2).